Pathway figure: Prostate Microbiota and Prostate Cancer: A New Trend in Treatment
Paper: Prostate Microbiota and Prostate Cancer: A New Trend in Treatment. Bangwei Che, et al. Front Oncol. 2021;11:805459. PMC8702560, F2
Candidate Homo sapiens genes, from OCR of the figure and alias matching: CD40LG, CD40, TNFRSF9, TNF, IKBKG, IKBKB, CHUK, RELA, SYT1, GORASP1, WNK1, ARHGEF7, ASCC1, H3P40

Caption: NF-κB classical signal pathway under the action of microorganisms. Microorganisms stimulate inflammatory cells to secrete inflammatory factors that bind to related receptors and cause configuration changes, such as IL- α (IL-6, IL-8), TNF- α, CD40, lipopolysaccharide and so on, thus activating IκB kinase. This leads to the phosphorylation and ubiquitin of IκB protein, the degradation of IκB protein and the release of NF-κB dimer. Through various post-translational modifications, NF-κB dimer is further activated and transferred to the nucleus to bind the target gene and promote the transcription of the target gene.
